Equation: RNA(n) + UTP = RNA(n)-3'-uridine ribonucleotide + diphosphate
Left side:
- RNA(n): POLYMER:14527; formula H2O(C5H7O6PR)n, charge (0)(-1)n; polymer of CHEBI:140395
- UTP [UTP(4−)]: CHEBI:46398; formula C9H11N2O15P3, charge -4; SMILES O=c1ccn([C@@H]2O[C@H](COP(=O)([O-])OP(=O)([O-])OP(=O)([O-])[O-])[C@@H](O)[C@H]2O)c(=O)[nH]1
Right side:
- RNA(n)-3'-uridine ribonucleotide: POLYMER:17348; formula C9H12N2O9P(C5H7O6PR)n, charge (-1)(-1)n; polymer of CHEBI:173116
- diphosphate [diphosphate(3−)]: CHEBI:33019; formula HO7P2, charge -3; SMILES O=P([O-])([O-])OP(=O)([O-])O
Status: approved, chemically balanced.

Enzymes curated in Swiss-Prot (22 proteins, 14 organisms):
- Arabidopsis thaliana (Mouse-ear cress): URT1 (O64642; experimental; PMID:23748567, PMID:25928405); HESO1 (Q5XET5; experimental; PMID:22464194)
- Caenorhabditis elegans: usip-1 (Q23652; experimental; PMID:25753661)
- Drosophila melanogaster (Fruit fly): Tailor (Q9VI58; experimental; PMID:26145174, PMID:26145176)
- Homo sapiens (Human): TUT4 (Q5TAX3; experimental; PMID:19703396, PMID:31036859); TUT7 (Q5VYS8; experimental; PMID:17353264); TUT1 (Q9H6E5; experimental; PMID:16790842, PMID:18288197, PMID:28589955)
- Leishmania tarentolae (Sauroleishmania tarentolae): KRET1 (Q8WQX6; experimental; PMID:11893335, PMID:15060068)
- Mus musculus (Mouse): Tut4 (B2RX14; experimental; PMID:19701194); Tut7 (Q5BLK4); Tut1 (Q8R3F9; by similarity)
- Schizosaccharomyces pombe (strain 972 / ATCC 24843) (Fission yeast): cid1 (O13833; experimental; PMID:17353264, PMID:17449726, PMID:19430462, PMID:22751018, PMID:22885303, PMID:24322298, PMID:25712096)
- Trypanosoma brucei brucei: MEAT1 (C7AJA4; experimental; PMID:19465686, PMID:20403364); TUT3 (Q6B9Y8; experimental; PMID:15304317, PMID:18191648); KRET2 (Q86MV5; experimental; PMID:12820966, PMID:16281058, PMID:19465686, PMID:20362585); KRET1 (Q8WQX5; experimental; PMID:11893335, PMID:15304317, PMID:19465686, PMID:26833087, PMID:27744351, PMID:20086102)
- Trypanosoma brucei brucei (strain 927/4 GUTat10.1): TUT4 (Q381M1; experimental; PMID:17189640, PMID:17785418)
- Ailuropoda melanoleuca (Giant panda): TUT1 (D2HS90; by similarity)
- Bos taurus (Bovine): TUT1 (Q1JPD6; by similarity)
- Danio rerio (Zebrafish) (Brachydanio rerio): tut1 (Q4KMD7; by similarity)
- Rattus norvegicus (Rat): Tut1 (Q3MHT4; by similarity)
- Xenopus tropicalis (Western clawed frog) (Silurana tropicalis): tut1 (A9JTS5; by similarity)

Literature: PMID:6269049, PMID:25712096, PMID:23748567, PMID:19430462, PMID:25928405, PMID:22751018, PMID:17449726, PMID:19703396, PMID:19701194, PMID:22885303, PMID:24322298, PMID:17353264

Enzyme classification: EC 2.7.7.52, RNA uridylyltransferase
Gene Ontology function: GO:0050265 RNA uridylyltransferase activity
Cross-references: MetaCyc RNA-URIDYLYLTRANSFERASE-RXN; KEGG R00443
Rhea entry RHEA:14785.
